Relations between molecules in a Homo sapiens pathway from INOH.
Pathway Commons derived these pairs by rule from the database's reactions. Any PMIDs belong to those reactions, and may not test the pair. Where INOH names a whole class, such as kinases, every member is listed, tested or not.

MAP2K1 changes the state of MAPK1 [PMID 1330321, 1381507, 3287375, 7559390, 7651428, 7898932 and 983 more]; MAPK3 [PMID 1330321, 1381507, 1835084, 3287375, 7535768, 7559390 and 1109 more].
MAP2K2 changes the state of MAPK1 [PMID 1330321, 1381507, 3287375, 7559390, 7651428, 7898932 and 154 more]; MAPK3 [PMID 1330321, 1381507, 1835084, 3287375, 7535768, 7559390 and 1099 more].
MAP2K1 controls phosphorylation of MAPK1 [PMID 1330321, 1381507, 7559390, 7651428, 7898932, 7992057 and 938 more]; MAPK3 [PMID 1330321, 1381507, 1835084, 7535768, 7559390, 7651428 and 1060 more].
MAP2K2 controls phosphorylation of MAPK1 [PMID 1330321, 1381507, 7559390, 7651428, 7898932, 7992057 and 110 more]; MAPK3 [PMID 1330321, 1381507, 1835084, 7535768, 7559390, 7651428 and 1059 more].

Genes (4): MAP2K1, MAP2K2, MAPK1, MAPK3

Pathway: ERK cascade ( GPCR signaling (G alpha q) )